Compound: Belladonnine
KEGG compound C10845

## Properties
  Formula: C34H42N2O4
  Exact mass: 542.3145
  Mol weight: 542.71

## Classification
  Phytochemical compounds > Alkaloids > Alkaloids derived from ornithine > Tropane alkaloids

## Cross-references
  CAS: 510-25-8
  PubChem: 13028
  KNApSAcK: C00002278
  NIKKAJI: J6.260J
